GCN20 (SGD:S000001905)
Organism: Saccharomyces cerevisiae S288C
Type: Gene Ontology causal activity model

Annotated activities:
- GCN20 has ATP hydrolysis activity [PMID 7621831]
- GCN20 acts in regulation of translational elongation [PMID 9234705]
Other statements:
- GCN20 (located in cytosolic ribosome) [PMID 9234705]